ECH1: innate immunity interactions
Curated in InnateDB. Organism: Homo sapiens.

APP physically associates with ECH1 (physical association). protein array, PMID 21832049
ECH1 physically associates with STAT3 (physical association). pull down, epithelial cell, embryonic kidney cell line, PMID 21988832